HSPA1A: innate immunity interactions
Curated in InnateDB. Organism: Homo sapiens.

- BMI1 interacts with HSPA1A (physical association). coimmunoprecipitation, epithelial cell, prostate gland, PMID 24457600; affinity chromatography technology, PMID 24457600
- Cleavage reaction involving CMA1 and HSPA1A (protein cleavage; CMA1 as enzyme, HSPA1A as enzyme target). protease assay, PMID 24257755
- Complex of 3 interactors (physical association). affinity chromatography technology, PMID 21247889
- HSF1 interacts with HSPA1A (physical association). unspecified method, PMID 8423799; unspecified method, PMID 3561411; unspecified method, PMID 9710593; unspecified method, PMID 1508207; chromatin immunoprecipitation assay, epithelial cell, neuroblastoma cell line, PMID 24849358; chromatin immunoprecipitation assay, epithelial cell, embryonic kidney cell line, PMID 25204655
- HSF1 interacts with HSPA1A (physical association; HSPA1A dna). unspecified method, PMID 8423799; unspecified method, PMID 3561411; unspecified method, PMID 9710593; unspecified method, PMID 1508207; chromatin immunoprecipitation assay, epithelial cell, neuroblastoma cell line, PMID 24849358; chromatin immunoprecipitation assay, epithelial cell, embryonic kidney cell line, PMID 25204655
- HSPA1A interacts with Nfya (physical association; HSPA1A dna). electrophoretic mobility supershift assay, B cell, B-lymphoma cell line, PMID 11306579
- HSPA1A interacts with Nfyb (physical association; HSPA1A dna). electrophoretic mobility supershift assay, B cell, B-lymphoma cell line, PMID 11306579
- HSPA1A interacts with Nfyc (physical association; HSPA1A dna). electrophoretic mobility supershift assay, B cell, B-lymphoma cell line, PMID 11306579
- HSPA1A physically interacts with Pglyrp1 (physical interaction). affinity chromatography technology, PMID 21247889
- IKBKB physically interacts with HSPA1A (physical interaction). coimmunoprecipitation, epithelial cell, colorectal adenocarcinoma cell line, PMID 16840786
- IKBKG physically interacts with HSPA1A (physical interaction). coimmunoprecipitation, kidney cell line, PMID 11877453
- IL7R interacts with HSPA1A (physical association). anti bait coimmunoprecipitation, CD4-positive helper T cell, PMID 20167604
- ISG15 interacts with HSPA1A (physical association). affinity chromatography technology, PMID 16009940; unspecified method, epithelial cell, cervical cancer cell line, PMID 16009940
- MYSM1 interacts with HSPA1A (physical association). pull down, epithelial cell, embryonic kidney cell line, PMID 17707232; affinity chromatography technology, PMID 17707232
- NFKB1 physically interacts with HSPA1A (physical interaction). coimmunoprecipitation, T cell, acute lymphoblastic leukemia cell line, PMID 9250404
- NFYB interacts with HSPA1A (physical association; HSPA1A dna). chromatin immunoprecipitation assay, epithelial cell, cervical cancer cell line, PMID 11306579
- NOD2 interacts with HSPA1A (physical association). coimmunoprecipitation, epithelial cell, embryonic kidney cell line, PMID 24790089; fluorescence microscopy, epithelial cell, embryonic kidney cell line, PMID 24790089
- PRR5 interacts with HSPA1A (physical association). anti tag coimmunoprecipitation, kidney cell line, PMID 17461779
- REL physically interacts with HSPA1A (physical interaction). coimmunoprecipitation, T cell, acute lymphoblastic leukemia cell line, PMID 9250404
- RELA physically interacts with HSPA1A (physical interaction). coimmunoprecipitation, T cell, acute lymphoblastic leukemia cell line, PMID 9250404
- RNF2 interacts with HSPA1A (physical association). anti bait coimmunoprecipitation, epithelial cell, prostate gland, PMID 24457600